Organisms with evidence: Panax ginseng, Panax notoginseng
Source: PlantCyc 17.0

Steps:
1. (3S)-2,3-epoxy-2,3-dihydrosqualene + H2O => dammarenediol II (EC 4.2.1.125)
   enzyme: oxidosqualene cyclase [Panax ginseng], encoded by PNA; evidence: PMID 16962103. Note: A cDNA was cloned from hairy root cultures of ginseng. The cDNA was recombinantly expressed in yeast and the molecular weight of the protein was determined at 88.3 kDa. The protein was shown to catalyze the cyclization of (3S)-2,3-epoxy-2,3-dihydrosqualene to dammarenediol II.
2. dammarenediol II + a reduced [NADPH-hemoprotein reductase] + dioxygen => (20S)-protopanaxadiol + an oxidized [NADPH-hemoprotein reductase] + H2O (EC 1.14.14.120)
   no enzyme is linked to this step in the database
3. UDP-α-D-glucose + (20S)-protopanaxadiol => ginsenoside C-K + UDP + H+ (EC 2.4.1.363)
   no enzyme is linked to this step in the database
4. UDP-α-D-glucose + ginsenoside C-K => ginsenoside F2 + UDP + H+ (EC 2.4.1.364)
   no enzyme is linked to this step in the database
5. UDP-α-D-glucose + ginsenoside F2 => ginsenoside Rd + UDP + H+ (EC 2.4.1.365)
   no enzyme is linked to this step in the database
6. UDP-α-D-glucose + ginsenoside Rd => H+ + ginsenoside Rb1 + UDP (EC 2.4.1.314)
   enzyme: UDPG:ginsenoside Rd glucosyltransferase [Panax notoginseng], gene not recorded. Note: A protein was purified from suspended cells of Panax notoginseng. The molecular weight was determined at 36 kDa. The protein was shown to catalyze the glycosylation of ginsenoside Rd to ginsenoside Rb1.
7. (20S)-protopanaxadiol + dioxygen + a reduced [NADPH-hemoprotein reductase] => protopanaxatriol + an oxidized [NADPH-hemoprotein reductase] + H2O (EC 1.14.14.121)
   no enzyme is linked to this step in the database
   follows step 2
8. UDP-α-D-glucose + protopanaxatriol => ginsenoside Rh1 + UDP + H+ (EC 2.4.1.367)
   no enzyme is linked to this step in the database
9. ginsenoside Rh1 + dTDP-β-L-rhamnose => ginsenoside Rg2 + dTDP + H+ (EC 2.4.1)
   no enzyme is linked to this step in the database
10. UDP-α-D-glucose + protopanaxatriol => ginsenoside F1 + UDP + H+ (EC 2.4.1.363)
   no enzyme is linked to this step in the database
   follows step 7
11. UDP-α-D-glucose + ginsenoside F1 => ginsenoside Rg1 + UDP + H+ (EC 2.4.1.367, 2.4.1.366)
   no enzyme is linked to this step in the database
12. UDP-α-D-glucose + (20S)-protopanaxadiol => (20S)-ginsenoside Rh2 + UDP + H+ (EC 2.4.1.364)
   no enzyme is linked to this step in the database
   follows step 2
13. (20S)-ginsenoside Rh2 + UDP-α-D-glucose => (20S)-ginsenoside Rg3 + UDP + H+ (EC 2.4.1.365)
   no enzyme is linked to this step in the database
14. (3S)-2,3-epoxy-2,3-dihydrosqualene => β-amyrin (EC 5.4.99.39)
   enzyme: beta-amyrin synthase [Arabidopsis thaliana], encoded by AT1G78950, AT1G78955
   enzyme: β-amyrin synthase [Kalanchoe daigremontiana], encoded by TAS; evidence: PMID 20610397. Note: TAS (taraxerol synthase) is a member of a multigene family of oxidosqualene cyclases in Kalanchoe daigremontiana. When expressed in yeast, its primary product is taraxerol (60%), but it also produces significant levels of β-amyrin (40%), and. This enzyme is likely to be active in producing the triterpenes found in the waxy cuticle of Kalanchoe daigremontiana leaves. Notably TAS transcripts are expressed at high levels in the abaxial and adaxial epidermal cells of the leaves, but are undetectable in the inner tissue of the leaves.
   enzyme: β-amyrin synthase [Gentiana straminea], encoded by AS1; evidence: PMID 19420748. Note: A full length β-amyrin synthase cDNA was isolated from Gentiana straminea, heterologously expressed in E. coli and yeast and shown to catalyze the cyclization of 2,3-oxidosqualene and forming β-amyrin. The expression pattern of β-amyrin synthase (GsAS1) was tissue-specific and showed a high expression in the leaves, exceeding the expression in roots about 4.5 and in the stem about 3 times. The close relationship of GsAS1 with the oleanolate (oleanolic acid) biosynthesis was demonstrated through direct correlation with the increased accumulation of oleanolate when GsAS1 was up-regulated after induction with methyljasmonate.
   enzyme: triterpene synthase [Kandelia candel], encoded by KcMS; evidence: PMID 17078982. Note: A cDNA clone was isolated from the roots of K. candel. The cDNA was expressed in a lanosterol synthase deficient yeast. The deduced amino acid sequence showed 79% homology to a lupeol synthase from Ricinus communis suggesting it to be a lupeol synthase of K. candel. GC-MS analysis showed that the transformant accumulated a mixture of lupeol, β-amyrin and α-amyrin in a 2:1:1 ratio, indicating that KcMS encodes a multifunctional tripterpene synthase
   enzyme: β-amyrin synthase [Kalanchoe daigremontiana], encoded by FRS; evidence: PMID 20610397. Note: FRS (friedelin synthase) is a member of a multigene family of oxidosqualene cyclases in Kalanchoe daigremontiana. When expressed in yeast, its primary product is friedelin (72%), but it also produces appreciable levels of β-amyrin (18%), and taraxerol (10%). The friedelin synthase activity of this enzyme is of interest in part because friedelin is the pentacyclic triterpenoid whose formation involves the maximum possible number of rearrangement steps (up to ten). This enzyme is likely to be active in producing the triterpenes found in the waxy cuticle of Kalanchoe daigremontiana leaves. Notably FRS transcripts are expressed at high levels in the abaxial and adaxial epidermal cells of the leaves, but are undetectable in the inner tissue of the leaves.
   enzyme: β-amyrin synthase [Kalanchoe daigremontiana], encoded by GLS; evidence: PMID 20610397. Note: GLS (glutinol synthase) is a member of a multigene family of oxidosqualene cyclases in Kalanchoe daigremontiana. When expressed in yeast, its primary product is glutinol (67%), but it also produces appreciable levels of friedelin (14%), β-amyrin (11%), and taraxerol (8 %). This enzyme is likely to be active in producing the triterpenes found in the waxy cuticle of Kalanchoe daigremontiana leaves. Notably GLS transcripts are expressed at high levels in the abaxial and adaxial epidermal cells of the leaves, but are undetectable in the inner tissue of the leaves.
   enzyme: lupeol synthase [Arabidopsis thaliana], encoded by AT1G78500; evidence: PMID 17263431, 11247608
   enzyme: triterpene synthase [Rhizophora stylosa], encoded by RsM1; evidence: PMID 17803686. Note: A cDNA clone was isolated from Rhizophora stylosa and the cDNA was a oxidosqualene synthase, named RsM1, the cDNA was expressed in yeast and shown to catalyze the formation of three products; germanicol, β-amyrin and lupeol in the ratio of 62:33:4, indicating that this enzyme is a multifunctional triperpene synthase. Phyllogenetic analysis reveal that BgAS and RsM1 have high himology of 78-93% with high similarities to β-amyrin synthases.
   enzyme: triterpene synthase [Rhizophora stylosa], encoded by RsM2; evidence: PMID 17803686. Note: A cDNA clone was isolated from Rhizophora stylosa and the cDNA was a oxidosqualene synthase, named RsM2, the cDNA was expressed in yeast and shown to catalyze the formation of three products; taraxerol, β-amyrin and lupeol in the ratio of 70:17:13, indicating that this enzyme is a multifunctional triperpene synthase. Phyllogenetic analysis reveal that RsM2 was shown to have evolved from lupeol syntahse to β-amyrin synthase.
   enzyme: β-amyrin synthase [Avena strigosa], encoded by AvbAS1; evidence: PMID 11606766. Note: A cDNA clone was isolated from 3 day old seedling roots of wild type diploid oat Avena strigosa accession S75. The cDNA was recombinantly expresed in yeast and shown to express an enzyme that catalyzed the formation of β-amyrin. The gene called AvbAS1 expressed in the roots tips of Avena
   enzyme: β-amyrin synthase [Glycyrrhiza glabra], encoded by bAS1
   enzyme: β-amyrin synthase [Panax ginseng], encoded by OSCPNY1; evidence: PMID 9746369. Note: A cDNA was isolated from Panax ginseng cultured cells. The cDNA was recombinantly expressed in yeast and the molecular weight was determined at 88. kDa. The protein was shown to catalyze the conversion of 2,3-epoxysqualene to β-amyrin
   enzyme: β-amyrin synthase [Arabidopsis thaliana], encoded by LUP1 (AT1G78970); evidence: PMID 10930257. Note: In Arabidopsis thaliana, the gene LUP1 was heterogously expressed in a Saccharomyces cerevisiae yeast mutant unable to cyclize oxidosqualene and therefore lacking background activity [PMID 9883589, 10930257]. This enzyme was shown to allow the formation of a variety of triterpene compounds including lupeol (39%), lupan-3β,20-diol (39%), β-amyrin (8%), germanicol (7%), taraxasterol (4%) and Ψ-taraxasterol (3%).
   enzyme: β-amyrin synthase [Catharanthus roseus], encoded by AS; evidence: PMID 22837051, 18326827, 22652241. Note: Using a EST library generated from a Catharanthus roseus leaf epidermome the cDNA encoding for a putative mixed α/β-amyrin synthase (AS) was identified, recombinant expressed in yeast and functionally characterized. It could be demonstrated in vitro and in vivo experiments where AS was co-expressed with the corresponding 28-monoxygenase in yeast that AS catalyzed the formation of both α-amyrin and β-amyrin from (3S)-2,3-epoxy-2,3-dihydrosqualene in a ratio of 2.5 : 1. This mixed AS allows to operate in two triterpenoid pathways, i.e. ursolate biosynthesis and oleanolate biosynthesis which final products (ursolate, oleanolate) have been shown to accumulate in the epidermis of leaves of Catharanthus. The expression of the AS was highest in leaves and lower in stem and flowers but was not expressed in roots [PMID 22837051, 22652241]. The AS was identified, expressed in yeast and functionally characterized by another group which corroborated the major findings above but designated AS as a more α-amyrin synthase because the ratio they found in their experiments between α-amyrin and β-amyrin was 5 : 1.
   enzyme: β-amyrin synthase [Arabidopsis thaliana], encoded by LUP2 (AT1G78960); evidence: PMID 11247608, 9883589. Note: The cDNA encoding the protein (AtLUP2) that catalyzes the formation of pentacyclic triterpenoids such as α- and β-amyrin and lupeol has been isolated from Arabidopsis thaliana. The protein was recombinant expressed in yeast and its molecular function classified as a β-amyrin synthase. The recombinant protein formed 85% α- and β-amyrin with β-amyrin being the predominant product and 15% lupeol. It has been concluded that AtLUP2 is more involved in the formation of β-amyrin than in other triterpenoids such as lupeol which biosynthesis (lupeol biosynthesis) is catalyzed by AtLUP1.
   enzyme: β-amyrin synthase [Medicago truncatula], encoded by bas1
   enzyme: β-amyrin synthase [Solanum lycopersicum], encoded by TTS2; evidence: PMID 21059824. Note: Tomatoes accumulate δ-amyrin in their fruit cuticular wax. TTS2 is a member of the oxidosqualene cyclase family of enzymes that produces this triterpene as well as several other triterpenes in smaller amounts. When expressed in yeast, it produces 48% δ-amyrin, 13% β-amyrin, 18% α-amyrin, and 3% to 7% each of multiflorenol, taraxasterol, and Ψ-taraxasterol, plus one unidentified triterpene alcohol isomer. Overexpression of TTS2 in tomato similarly supports its role in δ-, β-, and α-amyrin biosynthesis. TTS2 transcripts are expressed in the epidermis of the tomato fruit consistent with its proposed in vivo function.
   enzyme: β-amyrin synthase [Bruguiera gymnorhiza], encoded by BgbAS; evidence: PMID 17803686. Note: A cDNA clone was isolated from Bruguiera gymnorhiza and the cDNA was expressed in yeast. The cDNA encoded an enzyme that showed high homology to known triterpene synthase, the gene was named BgBAS hsowd 93% homology to β-AS of E.tirucalli. This enzyme catalyzed the formation of β-amyrin.
   enzyme: β-amyrin synthase [Solanum lycopersicum], encoded by TTS1; evidence: PMID 21059824. Note: Tomatoes accumulate several triterpenes in their fruit cuticular wax, including β-amyrin. This compound is the only product of oxidosqualene cyclization detetected when the monofunctional triterpene synthase TTS1 is expressed in yeast. Overexpression of this enzyme in tomato also leads to elevated levels of β-amyrin production. TTS1 transcripts are expressed in the epidermis of the tomato fruit consistent with its proposed in vivo function. Although TTS1 may play an important role in depositing β-amyrin into the cuticular wax of tomatoes, this compound can also be synthesized by TTS2 a multifunctional member of the oxidosqualene cyclase family that produces higher levels of δ-amyrin than β-amyrin when overexpressed in yeast and tomato.
15. β-amyrin + a reduced [NADPH-hemoprotein reductase] + dioxygen => oleanolate + an oxidized [NADPH-hemoprotein reductase] + H2O + H+ (EC 1.14.14.126)
   no enzyme is linked to this step in the database
16. UDP-α-D-glucose + oleanolate => oleanolate 3-O-β-D-glucoside + UDP + H+ (EC 2.4.1.368)
   no enzyme is linked to this step in the database
17. oleanolate 3-O-β-D-glucoside => ginsenoside Ro
   no enzyme is linked to this step in the database

Genes (21): PNA, AT1G78950, TAS, AS1, KcMS, FRS, GLS, AT1G78955, AT1G78500, RsM1, RsM2, AvbAS1, bAS1, OSCPNY1, LUP1, AS, LUP2, bas1, TTS2, BgbAS, TTS1

Pathway name: ginsenosides biosynthesis

Identifier: PWY-5672
Pathway class: Triterpenoid Biosynthesis
Linked pathways: (3S)-2,3-epoxy-2,3-dihydrosqualene -> epoxysqualene biosynthesis
Expected taxonomic range: Apiales
References: PMID 16962103, 12920566, 15356323

Summary:
Ginseng is the famous oriental medicinal herb Panax sps used as a drug since ancient times. The active ingredients in ginseng are glycosylated triterpene saponins called ginsenosides [PMID 12920566]. More than 30 kinds of ginseosides are known and based on the aglycone skeleton they are classified into two groups; the dammarenediol-type and oleanane-type [PMID 16962103]. The Ginsenosides differ from one another only by the type of sugar moieties, their number, their sites of attachment and the number of hydroxyl groups but the biological activities of the ginsenosides differ extensively. The pharmacological activities of various ginsenosides include cardio-protective, immuno-modulatory, anti-fatigue, antitumour and hepato-protective effects. The roots of Panax ginseng contain the triterpene saponins and undergoe specfic developmental changes to function as an organ that synthesizes the ginsenosides. The various types of ginsenosides accumulate with age [PMID 15356323]. The chemical synthesis of ginsenosides has not been been feasible and little is known about the genes and biochemical pathways. The ginsenoside backbones are synthesized from the polyisoprenoid biosynthesis (E. coli) by cyclization of (3S)-2,3-epoxy-2,3-dihydrosqualene [PMID 15356323]. The cyclization leads to a branch point of sterol and triterpene pathways. Based on the aglycone backbone they are classified into 3 types: protopanaxdiol-type, protopanaxtriol-type, and oleanane-type saponins [PMID 12920566]. The triterpene backbone undergoes various modifications, such as oxidation, substitution, and glycosylation to give the characteristic ginsenosides.
